Organism: Homo sapiens

Ligands in cell-cell communication lists:
(-)-Morphine: listed by MetaLinksDB; metabolite binding; score 382
2-Arachidonyl Glycerol ether: listed by MetaLinksDB; metabolite binding; score 205
AGT (Angiotensinogen): listed by NicheNet v1; predicted
AVP (Vasopressin-neurophysin 2-copeptin): listed by NicheNet v1; predicted
Acetaldehyde: listed by MetaLinksDB; metabolite binding; score 322
Acetylcholine: listed by MetaLinksDB; metabolite activation; score 921
Adenosine: listed by MetaLinksDB; metabolite binding; score 237
Alfentanil: listed by MetaLinksDB; metabolite binding; score 273
Amitriptyline: listed by MetaLinksDB; metabolite binding; score 286
Amoxapine: listed by MetaLinksDB; metabolite binding; score 214
Amphetamine: listed by MetaLinksDB; metabolite binding; score 275
Anandamide: listed by MetaLinksDB; metabolite binding; score 211
CCK (Cholecystokinin): listed by NicheNet v1; predicted
Carvedilol: listed by MetaLinksDB; metabolite binding; score 274
Chlorpromazine: listed by MetaLinksDB; metabolite binding; score 267
Ciprofloxacin: listed by MetaLinksDB; metabolite binding; score 282
Clenbuterol: listed by MetaLinksDB; metabolite binding; score 276
Cyclohexylamine: listed by MetaLinksDB; metabolite binding; score 307
D-Mannose: listed by MetaLinksDB; metabolite binding; score 322
Desipramine: listed by MetaLinksDB; metabolite binding; score 280
Dopamine: listed by MetaLinksDB; metabolite binding; score 274
EDN1 (Endothelin-1): listed by NicheNet v1; predicted
EDN2 (Endothelin-2): listed by NicheNet v1; predicted
EDN3 (Endothelin-3): listed by NicheNet v1; predicted
F2 (Prothrombin): listed by NicheNet v1; predicted
GAST (Gastrin): listed by NicheNet v1; predicted
GCG (Pro-glucagon): listed by NicheNet v1; predicted
GHRL (Appetite-regulating hormone): listed by NicheNet v1; predicted
GNRH1 (Progonadoliberin-1): listed by NicheNet v1; predicted
GRP (Gastrin-releasing peptide): listed by NicheNet v1; predicted
Glycine: listed by MetaLinksDB; metabolite binding; score 283
HCRT (Hypocretin neuropeptide precursor): listed by NicheNet v1; predicted
Histamine: listed by MetaLinksDB; metabolite binding; score 935; metabolite activation
Hydrogen: listed by MetaLinksDB; metabolite binding; score 900
NMB (Neuromedin-B): listed by NicheNet v1; predicted
NPFF (Pro-FMRFamide-related neuropeptide FF): listed by NicheNet v1; predicted
NTS (Neurotensin/neuromedin N): listed by NicheNet v1; predicted
Norepinephrine: listed by MetaLinksDB; metabolite binding; score 922
Nortriptyline: listed by MetaLinksDB; metabolite binding; score 286
OXT (Oxytocin-neurophysin 1 proprotein): listed by NicheNet v1; predicted
Oxymetazoline: listed by MetaLinksDB; metabolite binding; score 270
PA(16:0/16:0): listed by MetaLinksDB; metabolite binding; score 322
PE(16:0/16:0): listed by MetaLinksDB; metabolite binding; score 322
PMCH (Pro-MCH): listed by NicheNet v1; predicted
PROK1 (Prokineticin-1): listed by NicheNet v1; predicted
Palmitic acid: listed by MetaLinksDB; metabolite binding; score 945; metabolite activation
Polyoxyethylene 40 monostearate: listed by MetaLinksDB; metabolite binding; score 287
Prazosin: listed by MetaLinksDB; metabolite binding; score 366
Prostaglandin E1: listed by MetaLinksDB; metabolite binding; score 271
Prostaglandin E2: listed by MetaLinksDB; metabolite binding; score 928
QRFP (Orexigenic neuropeptide QRFP): listed by NicheNet v1; predicted
Retinal: listed by MetaLinksDB; metabolite binding; score 322
SAA1 (Serum amyloid A-1 protein): listed by NicheNet v1; predicted
Serotonin: listed by MetaLinksDB; metabolite binding; score 928
TRH (Pro-thyrotropin-releasing hormone): listed by NicheNet v1; predicted
Tamsulosin: listed by MetaLinksDB; metabolite binding; score 325
Thioproperazine: listed by MetaLinksDB; metabolite binding; score 275
Thromboxane A2: listed by MetaLinksDB; metabolite inhibition; score 921
Thymidine: listed by MetaLinksDB; metabolite binding; score 205
Trazodone: listed by MetaLinksDB; metabolite binding; score 209
Trehalose: listed by MetaLinksDB; metabolite binding; score 322
UTS2 (Urotensin-2): listed by NicheNet v1; predicted
UTS2B (Urotensin-2B): listed by NicheNet v1; predicted
Uridine 5'-diphosphate: listed by MetaLinksDB; metabolite binding; score 917
Valsartan: listed by MetaLinksDB; metabolite binding; score 417; metabolite activation
XCL1 (Lymphotactin): listed by NicheNet v1; predicted
XCL2 (Cytokine SCM-1 beta): listed by NicheNet v1; predicted
beta-Ionone: listed by MetaLinksDB; metabolite binding; score 322

Receptor: GPR65
Protein name: G protein-coupled receptor 65